Mir125a: innate immunity interactions
Curated in InnateDB. Organism: Mus musculus.

- Mir125a interacts with Uvrag (transcriptional regulation; Mir125a rna, Uvrag rna). enzymatic study, macrophage, ascites, PMID 25917095